Compound: L-Seryl-[peptidyl-carrier protein]
KEGG compound C22390
Also called: L-Seryl-[pcp]

## Properties
Formula: C3H6NO2SR

## Reactions
(L-Seryl)adenylate + Peptidyl-carrier protein <=> AMP + L-Seryl-[peptidyl-carrier protein] (R12780, EC 6.2.1.72)
ATP + L-Serine + Peptidyl-carrier protein <=> AMP + Diphosphate + L-Seryl-[peptidyl-carrier protein] (R12781, EC 6.2.1.72)

## Comment
Generic compound in reaction hierarchy
R = PCP (peptidyl-carrier protein)

## Cross-references
PubChem: 497619750
